A drug

[Properties]
Formula: C6718H10374N1810O2144S48
Exact mass: 152244.4972
Mol weight: 152338.2128
Type: Peptide Monoclonal antibody
Sequence: (Heavy chain) EVQLLESGGG LVQPGGSLRL SCAASGFTFS SYAMSWVRQA PGKGLEWVSS IWRNGIVTVY ADSVKGRFTI SRDNSKNTLY LQMNSLRAED TAVYYCAKWS AAFDYWGQGT LVTVSSASTK GPSVFPLAPC SRSTSESTAA LGCLVKDYFP EPVTVSWNSG ALTSGVHTFP AVLQSSGLYS LSSVVTVPSS SLGTKTYTCN VDHKPSNTKV DKRVESKYGP PCPPCPAPEF LGGPSVFLFP PKPKDTLMIS RTPEVTCVVV DVSQEDPEVQ FNWYVDGVEV HNAKTKPREE QFNSTYRVVS VLTVLHQDWL NGKEYKCKVS NKGLPSSIEK TISKAKGQPR EPQVYTLPPS QEEMTKNQVS LTCLVKGFYP SDIAVEWESN GQPENNYKTT PPVLDSDGSF FLYSRLTVDK SRWQEGNVFS CSVMHEALHN HYTQKSLSLS LG (Light chain) QGQSGSGIAL CPSHFCQLPQ TGGGSSGGSG GSGGISSGLL SGRSDNHGGS DIQMTQSPSS LSASVGDRVT ITCRASQSIS SYLNWYQQKP GKAPKLLIYA ASSLQSGVPS RFSGSGSGTD FTLTISSLQP EDFATYYCQQ DNGYPSTFGG GTKVEIKRTV AAPSVFIFPP SDEQLKSGTA SVVCLLNNFY PREAKVQWKV DNALQSGNSQ ESVTEQDSKD STYSLSSTLT LSKADYEKHK VYACEVTHQG LSSPVTKSFN RGEC (Disulfide bridge: H22-H96, H130-L264, H143-H199, H222-H'222, H225-H'225, H257-H317, H363-H421, H'22-H'96, H'130-L'264, H'143-H'199, H'257-H'317, H'363-H'421, L11-L16, L73-L138, L184-L244, L'11-L'16, L'73-L'138, L'184-L'244)

[Efficacy]
Antineoplastic, Anti-PD-1 antibody

[Targets]
PDCD1 (PD1, CD279)

[Pathways of the targets]
Cell adhesion molecules (hsa04514)
T cell receptor signaling pathway (hsa04660)
PD-L1 expression and PD-1 checkpoint pathway in cancer (hsa05235)

[Class]
Antineoplastic
DG02938  Immune checkpoint inhibitor

The drug described above: Pacmilimab (USAN/INN)
KEGG drug D11948

[Classification]
Drug groups > Antineoplastic > DG02938  Immune checkpoint inhibitor
Target-based classification of drugs > Cell surface molecules and ligands > Other cell surface molecules > Immune checkpoints > PDCD1 (PD1, CD279)

[Comment]
Treatment of cancer

[Cross-references]
CAS: 2145091-51-4
